Text mining of the figure suggests these Homo sapiens genes: SST, SRC, BAX

Caption: Schematic representation of the intracellular signaling pathways modulated by somatostatin receptors. Antiproliferative effects of somatostatin (SST) and its analogs; SST and analogs binding to SST receptors activate different phosphotyrosine phosphatases (PTPs) SHP-1 and SHP-2 and PTPη. Activated SHP-1 triggers intracellular proapoptoptic signals involving the induction of caspase activation and p53/Bax. SHP-1 also cause apoptosis by activation of the transcription factor NF-κB leading to the inhibition of the MAP kinase JNK anti-apoptotic effects. SHP-2 activates Src that directly interacts with PTPη inducing its phosphorylation in tyrosine and activation. PTPη dephosphorylates intracellular effectors involved in the control of cell cycle progression, such as the ERK and the PI3K/Akt pathways, causing the upregulation of the cyclin kinase inhibitors p21cip1/waf1 and p27kip1 and the tumor suppressor gene Zac1. As a result, cells accumulate in G1 phase without entering S-phase and cell proliferation is blocked. Antisecretory effects of SST and its analogs; SST inhibits the secretion/synthesis of many hormones through the inhibition of voltage-dependent Ca2+ channels and activation of K+ channels, decreasing intracellular Ca2+ concentration, and inhibition of adenylyl cyclase, lowering intracellular cAMP levels. Activated pathway: green arrows; inhibited pathway: red arrows.
Paper: Peptide Receptor Targeting in Cancer: The Somatostatin Paradigm. Federica Barbieri, et al. Int J Pept. 2013;2013:926295. PMC3582104, F1
Pathway figure: The intracellular signaling pathways modulated by somatostatin receptors
